Increase, Uncoupling of photophosphorylation leads to Decrease, ATP production
Key event relationship 1663, AOP-Wiki
Upstream event: Increase, Uncoupling of photophosphorylation
Downstream event: Decrease, ATP production

Part of:
- Reduction in photophosphorylation leading to growth inhibition in aquatic plants (AOP 245)